MNXR134531: alcohol dehydrogenase

Reaction: trans-3-Chloroallyl aldehyde (MNXM5312) = cis-3-chloroprop-2-en-1-ol (MNXM5676)
Not balanced or not checked.
Compounds:
- trans-3-Chloroallyl aldehyde (MNXM5312; chebi:190243), C3H3ClO, charge 0, SMILES O=C/C=C/Cl
- cis-3-chloroprop-2-en-1-ol (MNXM5676; chebi:28967), C3H5ClO, charge 0, SMILES OC/C=C\Cl
EC numbers: 1.1.1.1 (alcohol dehydrogenase)

The same reaction in each source database:
- ModelSEED rxn03549: cis-3-Chloro-2-propene-1-ol = 2 H+ + 3-Chloroallyl aldehyde
